1,2-Dichloroethane degradation pathway (EAWAG Biocatalysis/Biodegradation Database)

1,2-Dichloroethane Pathway Map
1,2-Dichloroethane is a major commodity chemical that is used, for example, in the manufacture of vinyl chloride. It is a moderately reactive alkylating agent, thus leading to concerns about its environmental fate. Bacteria capable of metabolizing 1,2-dichloroethane have been identified. This metabolism (Janssen et al., 1994) has become a model for bacterial hydrolytic dehalogenation of chlorinated aliphatic compounds (Janssen et al., 1995).
Organisms known to start this pathway: Ancylobacter aquaticus AD20; Ancylobacter aquaticus AD25; Ancylobacter aquaticus AD27; Xanthobacter autotrophicus GJ10.

Reactions in order from the starting compound:
1. 1,2-Dichloroethane (ClCCCl) + H2O => 2-Chloroethanol + HCl; catalysed by haloalkane dehalogenase (EC 3.8.1.5); rule bt0022: Halomethyl derivative to 1-Methylalcohol derivative; reference: Verschueren KH, Seljee F, Rozeboom HJ, Kalk KH, Dijkstra BW. Nature (1993) 363(6431): 693-8.
2. 2-Chloroethanol + cytochrome cL => Chloroacetaldehyde + reduced cytochrome cL; catalysed by methanol dehydrogenase (EC 1.1.2.7); rule bt0001: primary Alcohol to Aldehyde; reference: Xia Z, Dai W, Zhang Y, White SA, Boyd GD, Mathews FS. J Mol Biol (1996) 259(3): 480-501.
3. Chloroacetaldehyde + NAD+ + OH- => Chloroacetate ([O-]C(=O)CCl) + NADH; catalysed by aldehyde dehydrogenase (NAD+) (EC 1.2.1.3); rule bt0003: Aldehyde to Carboxylate; reference: Liu ZJ, Sun YJ, Rose J, Chung YJ, Hsiao CD, Chang WR, Kuo I, Perozich J, Lindahl R, Hempel J, Wang BC. Nat Struct Biol (1997) 4(4): 317-26.
4. Chloroacetate ([O-]C(=O)CCl) + H2O => Glycolate + HCl; catalysed by haloacetate dehalogenase (EC 3.8.1.3); rule bt0022: Halomethyl derivative to 1-Methylalcohol derivative; reference: Janssen DB, Scheper A, Dijkhuizen L, Witholt B. Appl Environ Microbiol (1985) 49(3): 673-7.
5. Chloroacetate ([O-]C(=O)CCl) + H2O => Glycolate + HCl; catalysed by 2-haloacid dehalogenase (EC 3.8.1.2); rule bt0022: Halomethyl derivative to 1-Methylalcohol derivative; reference: Hisano T, Hata Y, Fujii T, Liu JQ, Kurihara T, Esaki N, Soda K. J Biol Chem (1996) 271(34): 20322-30.

Text map:
            1,2-Dichloroethane
       Xanthobacter autotrophicus GJ10
 Ancylobacter aquaticus AD20, AD25, and AD27
                     |
                     |
                     |  haloalkane dehalogenase
                     |
                     |
                     v
              2-Chloroethanol
                     |
                     |
                     |  pyrrolo-quinoline quinone-containing
                     |  alcohol dehydrogenase
                     |
                     v                          from the
              Chloroacetaldehyde <-- 2,4-Dichlorophenoxyacetic Acid
                     |                          Pathway
                     |
                     |  NAD-dependent aldehyde dehydrogenase
                     |
                     |
                     v                     from the
              Chloroacetic acid <-- 1,2,4-Trichlorobenzene
                     |                     Pathway
                     |
                     |  haloacetate dehalogenase or
                     |  2-haloacid dehalogenase
                     |
                     v
                 Glycolate
                     |
                     |
                     |
                     |
                     |
                     v
               Intermediary
                Metabolism
                  (KEGG)